EIF1
Type: protein
Organism: Homo sapiens
Identifier: P41567
Protein name: Eukaryotic translation initiation factor 1

Curated causal relations that act on it:
1. EIF3_complex (complex: EIF3F, EIF3D, EIF3H, EIF3G, EIF3J, EIF3B, EIF3E, EIF3I, EIF3A, EIF3M, EIF3C, EIF3K, EIF3L) up-regulates the activity of EIF1 by stabilization.
  Evidence (PMID 17581632; Homo sapiens): EIF3 plays many functions in initiation complex formation. It interacts with eIF1, eIF5, eIF4B and eIF4G, and the direct interaction between eIF3 and eIF4G may serve as a bridge between the 40S ribosomal subunit and eIF4F-bound mRNA (Hershey and Merrick, 2000). eIF3 stabilizes the binding of the eIF2-GTP-Met-tRNAiMet ternary complex to the 40S subunit